# Perry syndrome
KEGG disease H00879
Category: Neurodegenerative disease

Perry syndrome is a rapidly progressive, autosomal dominant, neurodegenerative disorder. The cardinal symptoms consist of parkinsonism, depression, severe weight loss and hypoventilation. At a molecular level, Perry syndrome is characterized by TDP-43 inclusions indicating a pathological overlap with amyotrophic lateral sclerosis (ALS) and some forms of frontotemporal lobar degeneration (FTLD). Perry syndrome has recently been identified as being due to mutations in the DCTN1 gene, encoding the component of the dynactin complex.

Genes
  DCTN1 (dynactin subunit 1)

Networks
  Regulation of kinetochore-microtubule interactions (nt06515)
  Cytoskeleton in neurons (nt06541)

Classification
  Human diseases in ICD-11 classification > 08 Diseases of the nervous system > Movement disorders > 8A00  Parkinsonism
  Pathway-based classification of diseases > Cellular process > nt06515  Regulation of kinetochore-microtubule interactions
  Pathway-based classification of diseases > Cellular process > nt06541  Cytoskeleton in neurons

Cross-references
  ICD-11: 8A00.1Y
  MeSH: C566822
  OMIM: 168605

References
  Farrer MJ et al. DCTN1 mutations in Perry syndrome. Nat Genet 41:163-5 (2009) doi:10.1038/ng.293
  Newsway V et al. Perry syndrome due to the DCTN1 G71R mutation: a distinctive levodopa responsive disorder with behavioral syndrome, vertical gaze palsy, and respiratory failure. Mov Disord 25:767-70 (2010) doi:10.1002/mds.22950
